Possible Homo sapiens genes, matched automatically to the figure's text: CPSF6, SAMHD1, TREX1, MAVS, CGAS, TBK1, TRAF3, DDX41, IRF1, IRF3
Possible Mus musculus genes, matched automatically to the figure's text: Cpsf6, Samhd1, Trex1, Mavs, Cgas, Tbk1, Traf3, Ddx41, Irf1, Irf3

Caption: Manipulation of the interferon signaling pathway in myeloid cells. HIV-1 infection is restricted by the host proteins SAMHD1 and TREX1, limiting Reverse transcription. RNA is detected primarily by RIG-I and signaled through MAVS. Reverse Transcribed viral DNA is primarily detected by cGAS and signals through cGAMP. PRR recognition signals are then transduced through STING which results in the downstream clustering of TBK1 which complexes with TRAF3 and IRF-3. TBK1 then undergoes ubiquitination and auto-phosphorylation and can then phosphorylate IRF-3. Phosphorylated IRF-3 then dimerises and translocates to the nucleus, where it induces the expression of IFN-I. HIV-1 limits the IFN response in many ways, including undergoing reverse transcription with in the capsid, the capsid also recruits host proteins (primarily cyclophilins) to shield HIV-1 from PRRs. The HIV-1 protease targets RIG-I for degradation. HIV-1 Vpr and Vif prevent the auto-phosphorylation of TBK1 and subsequent translocation of IRF3 to the nucleus. Extracellular vesicles in the HIV-1 inoculum can induce IRF-1 translocation to the nucleus. IRF-1 induces a subset of ISGs and an IRF-1 binding site is also located on the HIV-1 promoter which may enhance subsequent virus production.
Paper: Manipulation of Mononuclear Phagocytes by HIV: Implications for Early Transmission Events. Kirstie Melissa Bertram, et al. Front Immunol. 2019;10:2263. PMC6768965, F1
Pathway figure: Manipulation of the interferon signaling pathway in myeloid cells
